# HMT1

Organism: Saccharomyces cerevisiae
Source: iPTMnet
Note: the organism is that of the substrates

Substrates (methylation sites) (5):
- GAR1 (H/ACA snoRNP pseudouridylase subunit GAR1): R11 (UniProt); R147 (UniProt); R154 (UniProt); R158 (UniProt); R15 (UniProt); R162 (UniProt); R165 (UniProt); R171 (UniProt); R174 (UniProt); R180 (UniProt); R184 (UniProt); R189 (UniProt); R193 (UniProt); R197 (UniProt); R19 (UniProt); R201 (UniProt); R4 (UniProt); R8 (UniProt); PMID 12756332, 26081071
- NOP1 (rRNA methyltransferase NOP1): R12 (UniProt); R16 (UniProt); R22 (UniProt); R26 (UniProt); R30 (UniProt); R34 (UniProt); R40 (UniProt); R48 (UniProt); R52 (UniProt); R58 (UniProt); R62 (UniProt); R66 (UniProt); R70 (UniProt); R73 (UniProt); R81 (UniProt); R8 (UniProt); PMID 12756332
- NSR1 (Nsr1p): R357 (UniProt); R362 (UniProt); R366 (UniProt); R375 (UniProt); R379 (UniProt); R382 (UniProt); PMID 12756332
- RPS2 (40S ribosomal protein uS5 RPS2): R11 (UniProt); R17 (UniProt); PMID 20035717, 26081071
- SCD6 (Scd6p): R288 (UniProt); R294 (UniProt); R298 (UniProt); R306 (UniProt); R310 (UniProt); PMID 27613419
